H2S as a potential defense against COVID-19?
H2S as a potential defense against COVID-19?. Guangdong Yang. Am J Physiol Cell Physiol. 2020 Aug 1;319(2):C244-C249. PMC7381713, F1

The proposed pathways underlying the protective roles of hydrogen sulfide (H2S) against COVID-19. H2S as a novel gasotransmitter regulates a variety of physiological functions and provides protection against organ damages (box 1). H2S also displays beneficial roles in preventing lung disorders (box 2) and viral replication (box 3). Cystathionine-γ-lyase (CSE)-derived H2S (box 4) or exogenously applied H2S may block severe acute respiratory syndrome coronavirus 2 (SARS-CoV-2) entry into the host cells by interrupting angiotensin-converting enzyme 2 (ACE2) and transmembrane protease serine 2 (TMPRSS2), inhibit virus replication by attenuating syncytium formation and virus assembly/release, and protect SARS-CoV-2-induced lung damage by suppressing the immune response and inflammation development. The dotted line indicates the prediction, and the red line means the blockage of the pathway. CVB3, coxsackie virus B3; PPG, dl-propargylglycine; RSV, respiratory syncytial virus.

Candidate Homo sapiens genes, from OCR of the figure and alias matching: EEF1B2P2, BHLHE22, ACE2, CTH, SLC2A1, SRGN
